Organism: Neisseria meningitidis serogroup B (strain ATCC BAA-335 / MC58)

Sub-pathway: L-ornithine and N-acetyl-L-glutamate from L-glutamate and N(2)-acetyl-L-ornithine (cyclic)
Step 1 of 1: Arginine biosynthesis bifunctional protein ArgJ, gene argJ (NMB2005), UniProt P63574, EC 2.3.1.35, 2.3.1.1
  N(2)-acetyl-L-ornithine + L-glutamate = N-acetyl-L-glutamate + L-ornithine [RHEA:15349]
  L-glutamate + acetyl-CoA = N-acetyl-L-glutamate + CoA + H(+) [RHEA:24292]
  Location: Cytoplasm
  Evidence for the pathway: by sequence model

Sub-pathway: N(2)-acetyl-L-ornithine from L-glutamate
Step 1 of 4: Amino-acid acetyltransferase, gene argA (NMB1876), UniProt Q9JXU9, EC 2.3.1.1
  L-glutamate + acetyl-CoA = N-acetyl-L-glutamate + CoA + H(+) [RHEA:24292]
  Location: Cytoplasm
Step 1 of 4: Arginine biosynthesis bifunctional protein ArgJ, gene argJ (NMB2005), UniProt P63574, EC 2.3.1.35, 2.3.1.1
  N(2)-acetyl-L-ornithine + L-glutamate = N-acetyl-L-glutamate + L-ornithine [RHEA:15349]
  L-glutamate + acetyl-CoA = N-acetyl-L-glutamate + CoA + H(+) [RHEA:24292]
  Location: Cytoplasm
  Function: Catalyzes two activities which are involved in the cyclic version of arginine biosynthesis: the synthesis of N-acetylglutamate from glutamate and acetyl-CoA as the acetyl donor, and of ornithine by transacetylation between N(2)-acetylornithine and glutamate.
  Evidence for the pathway: by sequence model
Step 2 of 4: Acetylglutamate kinase, gene argB (NMB1074), UniProt Q9JZF7, EC 2.7.2.8
  N-acetyl-L-glutamate + ATP = N-acetyl-L-glutamyl 5-phosphate + ADP [RHEA:14629]
  Location: Cytoplasm
  Function: Catalyzes the ATP-dependent phosphorylation of N-acetyl-L-glutamate.
  Evidence for the pathway: by sequence model
Step 3 of 4: N-acetyl-gamma-glutamyl-phosphate reductase, gene argC (NMB1787), UniProt Q9JY18, EC 1.2.1.38
  N-acetyl-L-glutamate 5-semialdehyde + phosphate + NADP(+) = N-acetyl-L-glutamyl 5-phosphate + NADPH + H(+) [RHEA:21588]
  Location: Cytoplasm
  Function: Catalyzes the NADPH-dependent reduction of N-acetyl-5-glutamyl phosphate to yield N-acetyl-L-glutamate 5-semialdehyde.
  Evidence for the pathway: by sequence model
Step 4 of 4: Acetylornithine aminotransferase, gene argD (NMB1371), UniProt Q9JYY4, EC 2.6.1.11
  N(2)-acetyl-L-ornithine + 2-oxoglutarate = N-acetyl-L-glutamate 5-semialdehyde + L-glutamate [RHEA:18049]
  Cofactors: pyridoxal 5'-phosphate
  Location: Cytoplasm
  Evidence for the pathway: by sequence model

Sub-pathway: carbamoyl phosphate from bicarbonate
Step 1 of 1: Carbamoyl phosphate synthase small chain, gene carA (NMB1849), UniProt Q9JXX4, EC 6.3.5.5
  hydrogencarbonate + L-glutamine + 2 ATP + H2O = carbamoyl phosphate + L-glutamate + 2 ADP + phosphate + 2 H(+) [RHEA:18633]
  L-glutamine + H2O = L-glutamate + NH4(+) [RHEA:15889]
  Function: Small subunit of the glutamine-dependent carbamoyl phosphate synthetase (CPSase). CPSase catalyzes the formation of carbamoyl phosphate from the ammonia moiety of glutamine, carbonate, and phosphate donated by ATP, constituting the first step of 2 biosynthetic pathways, one leading to arginine and/or urea and the other to pyrimidine nucleotides. The small subunit (glutamine amidotransferase) binds and cleaves glutamine to supply the large subunit with the substrate ammonia.
  Evidence for the pathway: by sequence model
Step 1 of 1: Carbamoyl phosphate synthase large chain, gene carB (NMB1855), UniProt Q9JXW8, EC 6.3.4.16, 6.3.5.5
  hydrogencarbonate + L-glutamine + 2 ATP + H2O = carbamoyl phosphate + L-glutamate + 2 ADP + phosphate + 2 H(+) [RHEA:18633]
  hydrogencarbonate + NH4(+) + 2 ATP = carbamoyl phosphate + 2 ADP + phosphate + 2 H(+) [RHEA:18029]
  Cofactors: Mg(2+), Mn(2+)
  Evidence for the pathway: by sequence model

Sub-pathway: L-arginine from L-ornithine and carbamoyl phosphate
Step 1 of 3: Ornithine carbamoyltransferase, gene argF (NMB1573), UniProt P0DH57, EC 2.1.3.3
  carbamoyl phosphate + L-ornithine = L-citrulline + phosphate + H(+) [RHEA:19513]
  Location: Cytoplasm
  Function: Reversibly catalyzes the transfer of the carbamoyl group from carbamoyl phosphate (CP) to the N(epsilon) atom of ornithine (ORN) to produce L-citrulline.
Step 2 of 3: Argininosuccinate synthase, gene argG (NMB2129), UniProt Q9JXC1, EC 6.3.4.5
  L-citrulline + L-aspartate + ATP = 2-(N(omega)-L-arginino)succinate + AMP + diphosphate + H(+) [RHEA:10932]
  Location: Cytoplasm
Step 3 of 3: Argininosuccinate lyase, gene argH (NMB0637), UniProt Q9K0G8, EC 4.3.2.1
  2-(N(omega)-L-arginino)succinate = fumarate + L-arginine [RHEA:24020]
  Location: Cytoplasm
  Evidence for the pathway: by sequence model

Pathway: L-arginine biosynthesis (amino-acid biosynthesis) in Neisseria meningitidis serogroup B (strain ATCC BAA-335 / MC58).
